A KEGG ortholog group

[Functional classification]
- KEGG Orthology (KO) > Not Included in Pathway or Brite > Poorly characterized > Function unknown

This ortholog is uncharacterized protein.
KEGG ortholog K09721

[Cross-references]
- COG: COG1698
